2-dehydro-3-deoxy-L-rhamnonate (S)-lactaldehyde lyase (pyruvate-forming)
KEGG reaction R02261

## Equation
2-Dehydro-3-deoxy-L-rhamnonate <=> (S)-Lactaldehyde + Pyruvate

## Compounds
* Pyruvate (C00022, C3H4O3)
* (S)-Lactaldehyde (C00424, C3H6O2)
* 2-Dehydro-3-deoxy-L-rhamnonate (C03979, C6H10O5)

## Substrate-product pairs
* Pyruvate / 2-Dehydro-3-deoxy-L-rhamnonate (RC00307)
* (S)-Lactaldehyde / 2-Dehydro-3-deoxy-L-rhamnonate (RC00435)

## Pathways
* Fructose and mannose metabolism (map00051)
* Metabolic pathways (map01100)
* Microbial metabolism in diverse environments (map01120)

## Enzymes
* 2-keto-3-deoxy-L-rhamnonate aldolase (EC 4.1.2.53)

## Orthologs
* 2-dehydro-3-deoxy-L-rhamnonate aldolase (rhmA, K12660): E. coli yfaU
* 2-keto-3-deoxy-L-rhamnonate aldolase (LRA4, K18339)

## Cross-references
* RHEA: 25787

## References
* Rea D et al. Crystal structure and functional assignment of YfaU, a metal ion dependent class II aldolase from Escherichia coli K12. Biochemistry 47:9955-65 (2008) PMID:18754683
